# R3 B1-22R
Type: peptide

Targets:
RXFP3 [RXFP3] (antagonist, selective; pKi 7.4; human; PMID 21384867)
RXFP3 [RXFP3] (antagonist; pKi 7.7; human; PMID 25792111)